Pathway figure: Acute non-genomic effects of GCs on basal and agonist-induced Ca2+ responses
Paper: NON-GENOMIC EFFECTS OF GLUCOCORTICOIDS: AN UPDATED VIEW. Reynold A. Panettieri, et al. Trends Pharmacol Sci. ;40(1):38-49. PMC7106476, F1

Caption: GCs have been described to differentially affect basal intracellular Ca2+ ([Ca2+]i) homeostasis. Depending on the cell type studied and GC applied, GCs can either reduce or augment basal [Ca2+]i. (A) GCs may decrease [Ca2+]i by activating AC/PKA mediated mechanisms, likely through events taking place at the cell membrane level and independent of GR stimulation, ultimately leading to SERCA activation (thapsigargin-sensitive Ca2+-ATPase). (B) Conversely, GCs can activate PLC/IP3 and PKC dependent signaling cascades resulting in enhanced basal [Ca2+]i; the involvement of GR in this process is currently unknown. (C) Agonist-induced increases in [Ca2+]i can be counteracted by GC-mediated activation of AC/PKA-induced stimulation of SERCA pumps as described in ATP stimulated cells. In contrast, a functional role for PKC was determined in the effects of GC on serotonin-induced Ca2+ responses, suggesting that the acute inhibitory mechanisms of GCs are highly agonist specific. (D) Limited studies are available on acute potentiating effects by GCs on agonist-induced Ca2+ responses; in neuronal cells it was suggested that these effects are mediated via the rapid activation of Ca2+-influx through ionotropic ATP-gated purinergic 2X receptors. Whether glucocorticoid-mediated membrane receptors are involved in this pathway remains to be further investigated (mGR?). These responses rely on the presence of external Ca2+. Abbreviations: AC, adenylyl cyclase; AR, agonist receptor; IP3, inositol 1, 4, 5-triphosphate; GC, glucocorticoid; mGR, membrane glucocorticoid receptor; PKA, protein kinase A; PKC, protein kinase C; SERCA, sarco/endoplasmatic reticulum Ca2+ -ATPase.
